Reaction: 7-aminomethyl-7-carbaguanine (MNXM1104395) + 2 NADP(+) (MNXM5) = 3 H(+) (MNXM1) + 7-cyano-7-carbaguanine (MNXM732649) + 2 NADPH (MNXM738702)
Mass and charge balanced.

The same reaction in each source database:
- BiGG: 2 Nicotinamide adenine dinucleotide phosphate + 7-aminomethyl-7-deazaguanine = 3 H+ + 2 Nicotinamide adenine dinucleotide phosphate - reduced + 7-cyano-7-carbaguanine
- KEGG: 7-Aminomethyl-7-carbaguanine + 2 NADP+ <=> 7-Cyano-7-carbaguanine + 2 NADPH + 2 H+
- MetaCyc: preQ1 + 2 NADP+ <= preQ0 + 2 NADPH + 3 H+
- Rhea: 7-aminomethyl-7-carbaguanine + 2 NADP(+) = 7-cyano-7-carbaguanine + 2 NADPH + 3 H(+)
- SABIO-RK: 2 NADPH + 7-Cyano-7-deazaguanine = 2 NADP+ + 7-Aminomethyl-7-deazaguanine
- ModelSEED: 2 NADP + 7-Aminomethyl-7-carbaguanine = 2 NADPH + 3 H+ + 7-Cyano-7-deazaguanine

Names: 7-cyano-7-deazaguanine reductase; 7-aminomethyl-7-carbaguanine:NADP+ oxidoreductase; preQ1 synthase
EC numbers: 1.7.1.13 (preQ1 synthase)
Source identifiers: BiGG CDGR, KEGG R07605, MetaCyc RXN0-4022, Rhea 13409, SABIO-RK 13537, ModelSEED rxn39829
MetaNetX MNXR183202
